Pathway: UMP biosynthesis via salvage pathway
Organism: Limosilactobacillus reuteri (strain DSM 20016) (Lactobacillus reuteri)

Class: Pyrimidine metabolism

Sub-pathway: UMP from uracil
Step 1 of 1: Uracil phosphoribosyltransferase, gene upp (Lreu_0456), UniProt A5VIQ0, EC 2.4.2.9
  UMP + diphosphate = 5-phospho-alpha-D-ribose 1-diphosphate + uracil [RHEA:13017]
  Cofactors: Mg(2+)
  Regulation: Allosterically activated by GTP.
  Evidence for the pathway: by sequence model

Sub-pathway: UMP from uridine
Step 1 of 1: Uridine kinase, gene udk (Lreu_1215), UniProt A5VKU8, EC 2.7.1.48
  uridine + ATP = UMP + ADP + H(+) [RHEA:16825]
  cytidine + ATP = CMP + ADP + H(+) [RHEA:24674]
  Location: Cytoplasm
  Evidence for the pathway: by sequence model
